A KEGG BRITE hierarchy (part 13 of 34)

## 1. Oxidoreductase reactions
      R12170 (11Z,14Z,17Z)-Icosatrienoyl-CoA + 2 Ferrocytochrome b5 + Oxygen + 2 H+  (8Z,11Z,14Z,17Z)-Icosatetraenoyl-CoA + 2 Ferricytochrome b5 + 2 H2O
      R12171 (11Z,14Z)-Icosadienoyl-CoA + 2 Ferrocytochrome b5 + Oxygen + 2 H+  8,11,14-Eicosatrienoyl-CoA + 2 Ferricytochrome b5 + 2 H2O
      R12172 Palmitoyl-CoA + 2 Ferrocytochrome b5 + Oxygen + 2 H+  Sapienoyl-CoA + 2 Ferricytochrome b5 + 2 H2O
    1.14.19.6
      R11043 Oleoyl-CoA + 2 Ferrocytochrome b5 + Oxygen + 2 H+  Linoleoyl-CoA + 2 Ferricytochrome b5 + 2 H2O
      R11044 Palmitoleoyl-CoA + 2 Ferrocytochrome b5 + Oxygen + 2 H+  (9Z,12Z)-Hexadeca-9,12-dienoyl-CoA + 2 Ferricytochrome b5 + 2 H2O
    1.14.19.8
      R10162 Pentalenolactone F + Oxygen + 2 Reduced ferredoxin + 2 H+  Pentalenolactone + 2 Oxidized ferredoxin + 2 H2O
    1.14.19.9
      R09570 L-Tryptophan + FADH2 + Cl- + Oxygen + H+  7-Chloro-L-tryptophan + FAD + 2 H2O
    1.14.19.10
      R10926 Eicosanoyl-CoA + Ferrocytochrome b5 + Oxygen + 2 H+  (Z)-Icos-5-enoyl-CoA + Ferricytochrome b5 + 2 H2O
    1.14.19.11
      R11108 Hexadecanoyl-[acp] + 2 Reduced ferredoxin + Oxygen + 2 H+  (4Z)-Hexadec-4-enoyl-[acyl-carrier protein] + 2 Oxidized ferredoxin + 2 H2O
    1.14.19.12
      R11644 Linoleoyl-[glycerolipid] + 2 Ferrocytochrome b5 + Oxygen + 2 H+  Pinolenoyl-[glycerolipid] + 2 Ferricytochrome b5 + 2 H2O
      R11645 alpha-Linolenoyl-[glycerolipid] + 2 Ferrocytochrome b5 + Oxygen + 2 H+  Coniferonoyl-[glycerolipid] + 2 Ferricytochrome b5 + 2 H2O
    1.14.19.13
      R11643 (9Z,12Z)-Hexadeca-9,12-dienoyl-CoA + Reduced acceptor + Oxygen  (9Z,12Z)-Hexadeca-9,12,15-trienoyl-CoA + Acceptor + 2 H2O
    1.14.19.15
      R11004 (11Z)-Hexadec-11-enoyl-CoA + Reduced acceptor + Oxygen  (10E,12Z)-Hexadeca-10,12-dienoyl-CoA + Acceptor + 2 H2O
    1.14.19.17
      R06519 Dihydroceramide + 2 Ferrocytochrome b5 + Oxygen + 2 H+  N-Acylsphingosine + 2 Ferricytochrome b5 + 2 H2O
    1.14.19.18
      R11005 N-Acylsphingosine + 2 Ferrocytochrome b5 + Oxygen + 2 H+  (4E,8E)-Sphinga-4,8-dienine ceramide + 2 Ferricytochrome b5 + 2 H2O
    1.14.19.19
      R11006 (4E,8E)-Sphinga-4,8-dienine ceramide + 2 Ferrocytochrome b5 + Oxygen + 2 H+  (4E,8E,10E)-Sphinga-4,8,10-trienine ceramide + 2 Ferricytochrome b5 + 2 H2O
    1.14.19.20
      R07215 Lathosterol + 2 Ferrocytochrome b5 + Oxygen + 2 H+  7-Dehydrocholesterol + 2 Ferricytochrome b5 + 2 H2O
      R07486 Delta7-Avenasterol + 2 Ferrocytochrome b5 + Oxygen + 2 H+  5-Dehydroavenasterol + 2 Ferricytochrome b5 + 2 H2O
      R07491 Episterol + 2 Ferrocytochrome b5 + Oxygen + 2 H+  5-Dehydroepisterol + 2 Ferricytochrome b5 + 2 H2O
    1.14.19.21
      R11007 Cholesterol + Oxygen + NADH + H+  7-Dehydrocholesterol + NAD+ + 2 H2O
      R11008 Cholesterol + Oxygen + NADPH + H+  7-Dehydrocholesterol + NADP+ + 2 H2O
    1.14.19.25
      R12416 Linoleoyl-[glycerolipid] + 2 Ferrocytochrome b5 + Oxygen + 2 H+  alpha-Linolenoyl-[glycerolipid] + 2 Ferricytochrome b5 + 2 H2O
    1.14.19.26
      R11109 Hexadecanoyl-[acp] + 2 Reduced ferredoxin + Oxygen + 2 H+  (6Z)-Hexadec-6-enoyl-[acyl-carrier protein] + 2 Oxidized ferredoxin + 2 H2O
    1.14.19.29
      R11009 Phytoceramide + 2 Ferrocytochrome b5 + Oxygen + 2 H+  (4R,8E)-4-Hydroxysphing-8-enine ceramide + 2 Ferricytochrome b5 + 2 H2O
      R11010 Phytoceramide + 2 Ferrocytochrome b5 + Oxygen + 2 H+  (4R,8Z)-4-Hydroxysphing-8-enine ceramide + 2 Ferricytochrome b5 + 2 H2O
    1.14.19.32
      R11011 Palmitoyl-CoA + 2 Ferrocytochrome b5 + Oxygen + 2 H+  (14E)-Hexadec-14-enoyl-CoA + 2 Ferricytochrome b5 + 2 H2O
      R11012 Palmitoyl-CoA + 2 Ferrocytochrome b5 + Oxygen + 2 H+  (14Z)-Hexadec-14-enoyl-CoA + 2 Ferricytochrome b5 + 2 H2O
    1.14.19.37
      R11057 (11Z,14Z)-Icosadienoyl-CoA + Reduced acceptor + Oxygen  (5Z,11Z,14Z)-Icosa-5,11,14-trienoyl-CoA + Acceptor + 2 H2O
      R11058 (11Z,14Z,17Z)-Icosatrienoyl-CoA + Reduced acceptor + Oxygen  (5Z,11Z,14Z,17Z)-Icosa-5,11,14,17-tetraenoyl-CoA + Acceptor + 2 H2O
    1.14.19.39
      R05740 Linoleate + 2 Ferrocytochrome b5 + Oxygen + 2 H+  Crepenynate + 2 Ferricytochrome b5 + 2 H2O
    1.14.19.41
      R07506 5-Dehydroepisterol + NADPH + H+ + Oxygen  Ergosta-5,7,22,24(28)-tetraen-3beta-ol + NADP+ + 2 H2O
      R07489 beta-Sitosterol + NADPH + H+ + Oxygen  Stigmasterol + NADP+ + 2 H2O
      R11097 24-epi-Campesterol + NADPH + H+ + Oxygen  Brassicasterol + NADP+ + 2 H2O
    1.14.19.44
      R11059 8,11,14-Eicosatrienoyl-CoA + 2 Ferrocytochrome b5 + Oxygen + 2 H+  Arachidonyl-CoA + 2 Ferricytochrome b5 + 2 H2O
      R11060 (8Z,11Z,14Z,17Z)-Icosatetraenoyl-CoA + 2 Ferrocytochrome b5 + Oxygen + 2 H+  (5Z,8Z,11Z,14Z,17Z)-Icosapentaenoyl-CoA + 2 Ferricytochrome b5 + 2 H2O
      R12169 (8Z,11Z)-Icosadienoyl-CoA + 2 Ferrocytochrome b5 + Oxygen + 2 H+  (5Z,8Z,11Z)-Icosatrienoyl-CoA + 2 Ferricytochrome b5 + 2 H2O
    1.14.19.46
      R07063 Linoleate + 2 Reduced ferredoxin + Oxygen + 2 H+  (6Z,9Z,12Z)-Octadecatrienoic acid + 2 Oxidized ferredoxin + 2 H2O
    1.14.19.47
      R13058 alpha-Linolenoyl-[glycerolipid] + 2 Ferrocytochrome b5 + Oxygen + 2 H+  Stearidonoyl-[glycerolipid] + 2 Ferricytochrome b5 + 2 H2O
      R13059 Linoleoyl-[glycerolipid] + 2 Ferrocytochrome b5 + Oxygen + 2 H+  gamma-Linolenoyl-[glycerolipid] + 2 Ferricytochrome b5 + 2 H2O
    1.14.19.48
      R11477 tert-Amyl alcohol + NADPH + H+ + Oxygen  Isoprenyl alcohol + NADP+ + 2 H2O
    1.14.19.49
      R11478 Tetracycline + FADH2 + Cl- + Oxygen + H+  Chlortetracycline + FAD + 2 H2O
    1.14.19.50
      R11482 4'-O-Methylnorbelladine + [Reduced NADPH---hemoprotein reductase] + Oxygen  (4aS,10bR)-Noroxomaritidine + [Oxidized NADPH---hemoprotein reductase] + 2 H2O
      R11483 4'-O-Methylnorbelladine + [Reduced NADPH---hemoprotein reductase] + Oxygen  (4aR,10bS)-Noroxomaritidine + [Oxidized NADPH---hemoprotein reductase] + 2 H2O
    1.14.19.51
      R08790 (S)-Reticuline + [Reduced NADPH---hemoprotein reductase] + Oxygen  (S)-Corytuberine + [Oxidized NADPH---hemoprotein reductase] + 2 H2O
    1.14.19.52
      R11813 2-(L-Cystein-S-yl)-2-(1H-indol-3-yl)acetonitrile + 2 [Reduced NADPH---hemoprotein reductase] + 2 Oxygen  Camalexin + Hydrogen cyanide + CO2 + 2 [Oxidized NADPH---hemoprotein reductase] + 4 H2O
      R11814 2-(L-Cystein-S-yl)-2-(1H-indol-3-yl)acetonitrile + [Reduced NADPH---hemoprotein reductase] + Oxygen  (R)-Dihydrocamalexate + Hydrogen cyanide + [Oxidized NADPH---hemoprotein reductase] + 2 H2O
      R11815 (R)-Dihydrocamalexate + [Reduced NADPH---hemoprotein reductase] + Oxygen  Camalexin + CO2 + [Oxidized NADPH---hemoprotein reductase] + 2 H2O
    1.14.19.53
      R11952 Retinol + 2 Reduced adrenal ferredoxin + 2 H+ + Oxygen  all-trans-3,4-Didehydroretinol + 2 Oxidized adrenal ferredoxin + 2 H2O
    1.14.19.54
      R03833 (S)-Reticuline + [Reduced NADPH---hemoprotein reductase] + Oxygen  1,2-Dehydroreticuline + [Oxidized NADPH---hemoprotein reductase] + 2 H2O
    1.14.19.55
      R12013 4-Hydroxybenzoate + 2 NADPH + 2 Bromide + 2 Oxygen + 4 H+  2,4-Dibromophenol + 2 NADP+ + CO2 + 4 H2O
      R12015 4-Hydroxybenzoate + NADPH + Bromide + Oxygen + 2 H+  3-Bromo-4-hydroxybenzoate + NADP+ + 2 H2O
      R12016 3-Bromo-4-hydroxybenzoate + NADPH + Bromide + Oxygen + 2 H+  2,4-Dibromophenol + NADP+ + CO2 + 2 H2O
      R12018 3,4-Dihydroxybenzoate + 2 NADPH + 2 Bromide + 2 Oxygen + 4 H+  3,5-Dibromobenzene-1,2-diol + 2 NADP+ + CO2 + 4 H2O
      R12019 3,4-Dihydroxybenzoate + NADPH + Bromide + Oxygen + 2 H+  3-Bromo-4,5-dihydroxybenzoate + NADP+ + 2 H2O
      R12020 3-Bromo-4,5-dihydroxybenzoate + NADPH + Bromide + Oxygen + 2 H+  3,5-Dibromobenzene-1,2-diol + NADP+ + CO2 + 2 H2O
    1.14.19.56
      R12021 Pyrrole-2-carbonyl-[pcp] + FADH2 + Cl- + Oxygen  5-Chloro-1H-pyrrole-2-carbonyl-[peptidyl-carrier protein] + FAD + 2 H2O
      R12022 5-Chloro-1H-pyrrole-2-carbonyl-[peptidyl-carrier protein] + FADH2 + Cl- + Oxygen  4,5-Dichloro-1H-pyrrole-2-carbonyl-[peptidyl-carrier protein] + FAD + 2 H2O
      R12023 Pyrrole-2-carbonyl-[pcp] + 2 FADH2 + 2 Cl- + 2 Oxygen  4,5-Dichloro-1H-pyrrole-2-carbonyl-[peptidyl-carrier protein] + 2 FAD + 4 H2O
    1.14.19.57
      R12027 Pyrrole-2-carbonyl-[pcp] + FADH2 + Bromide + Oxygen  5-Bromo-1H-pyrrole-2-carbonyl-[peptidyl-carrier protein] + FAD + 2 H2O
      R12028 5-Bromo-1H-pyrrole-2-carbonyl-[peptidyl-carrier protein] + FADH2 + Bromide + Oxygen  4,5-Dibromo-1H-pyrrole-2-carbonyl-[peptidyl-carrier protein] + FAD + 2 H2O
      R12029 4,5-Dibromo-1H-pyrrole-2-carbonyl-[peptidyl-carrier protein] + FADH2 + Bromide + Oxygen  3,4,5-Tribromo-1H-pyrrole-2-carbonyl-[peptidyl-carrier protein] + FAD + 2 H2O
      R12030 Pyrrole-2-carbonyl-[pcp] + 3 FADH2 + 3 Bromide + 3 Oxygen  3,4,5-Tribromo-1H-pyrrole-2-carbonyl-[peptidyl-carrier protein] + 3 FAD + 6 H2O
    1.14.19.58
      R12031 L-Tryptophan + FADH2 + Cl- + Oxygen + H+  5-Chloro-L-tryptophan + FAD + 2 H2O
    1.14.19.59
      R12032 L-Tryptophan + FADH2 + Cl- + Oxygen + H+  6-Chloro-L-tryptophan + FAD + 2 H2O
      R12033 D-Tryptophan + FADH2 + Cl- + Oxygen + H+  6-Chloro-D-tryptophan + FAD + 2 H2O
    1.14.19.60
      R12034 7-Chloro-L-tryptophan + FADH2 + Cl- + Oxygen + H+  6,7-Dichloro-L-tryptophan + FAD + 2 H2O
    1.14.19.61
      R12074 Dihydrorhizobitoxine + 2 Reduced ferredoxin + Oxygen + 2 H+  Rhizobitoxine + 2 Oxidized ferredoxin + 2 H2O
    1.14.19.62
      R03555 Loganin + [Reduced NADPH---hemoprotein reductase] + Oxygen  Secologanin + [Oxidized NADPH---hemoprotein reductase] + 2 H2O
      R05833 Loganate + [Reduced NADPH---hemoprotein reductase] + Oxygen  Secologanate + [Oxidized NADPH---hemoprotein reductase] + 2 H2O
    1.14.19.63
      R07745 Calycosin + [Reduced NADPH---hemoprotein reductase] + Oxygen  Pseudobaptigenin + [Oxidized NADPH---hemoprotein reductase] + 2 H2O
      R09602 Pratensein + [Reduced NADPH---hemoprotein reductase] + Oxygen  5-Hydroxypseudobaptigenin + [Oxidized NADPH---hemoprotein reductase] + 2 H2O
    1.14.19.64
      R04690 (S)-Cheilanthifoline + [Reduced NADPH---hemoprotein reductase] + Oxygen  Stylopine + [Oxidized NADPH---hemoprotein reductase] + 2 H2O
    1.14.19.65
      R03834 (S)-Scoulerine + [Reduced NADPH---hemoprotein reductase] + Oxygen  (S)-Cheilanthifoline + [Oxidized NADPH---hemoprotein reductase] + 2 H2O
    1.14.19.66
      R04694 (S)-N-Methylcoclaurine + (R)-N-Methylcoclaurine + [Reduced NADPH---hemoprotein reductase] + Oxygen  Berbamunine + [Oxidized NADPH---hemoprotein reductase] + 2 H2O
      R05210 (S)-Coclaurine + (R)-N-Methylcoclaurine + [Reduced NADPH---hemoprotein reductase] + Oxygen  2'-Norberbamunine + [Oxidized NADPH---hemoprotein reductase] + 2 H2O
      R05215 2 (R)-N-Methylcoclaurine + [Reduced NADPH---hemoprotein reductase] + Oxygen  Guattegaumerine + [Oxidized NADPH---hemoprotein reductase] + 2 H2O
    1.14.19.67
      R04696 (R)-Reticuline + [Reduced NADPH---hemoprotein reductase] + Oxygen  Salutaridine + [Oxidized NADPH---hemoprotein reductase] + 2 H2O
    1.14.19.68
      R04400 Isocorypalmine + [Reduced NADPH---hemoprotein reductase] + Oxygen  (S)-Canadine + [Oxidized NADPH---hemoprotein reductase] + 2 H2O
    1.14.19.69
      R08912 2 Flaviolin + 2 Reduced ferredoxin + 2 H+ + Oxygen  3,3'-Biflaviolin + 2 Oxidized ferredoxin + 2 H2O
      R08913 2 Flaviolin + 2 Reduced ferredoxin + 2 H+ + Oxygen  3,8'-Biflaviolin + 2 Oxidized ferredoxin + 2 H2O
    1.14.19.70
      R10323 Cyclo(L-tyrosyl-L-tyrosyl) + 2 Reduced ferredoxin + 2 H+ + Oxygen  Mycocyclosin + 2 Oxidized ferredoxin + 2 H2O
    1.14.19.71
      R10416 Tryprostatin A + [Reduced NADPH---hemoprotein reductase] + Oxygen  Fumitremorgin C + [Oxidized NADPH---hemoprotein reductase] + 2 H2O
    1.14.19.72
      R11222 Matairesinol + [Reduced NADPH---hemoprotein reductase] + Oxygen  Pluviatolide + [Oxidized NADPH---hemoprotein reductase] + 2 H2O
    1.14.19.73
      R11405 (S)-Scoulerine + [Reduced NADPH---hemoprotein reductase] + Oxygen  (S)-Nandinine + [Oxidized NADPH---hemoprotein reductase] + 2 H2O
    1.14.19.74
      R12153 (+)-Pinoresinol + [Reduced NADPH---hemoprotein reductase] + Oxygen  (+)-Piperitol + [Oxidized NADPH---hemoprotein reductase] + 2 H2O
      R12154 (+)-Piperitol + [Reduced NADPH---hemoprotein reductase] + Oxygen  Sesamin + [Oxidized NADPH---hemoprotein reductase] + 2 H2O
    1.14.19.75
      R12233 1-Hexacosanoyl-2-acyl-[phosphoglycerolipid] + 2 Ferrocytochrome b5 + Oxygen + 2 H+  1-[(17Z)-Hexacos-17-enoyl]-2-acyl-[phosphoglycerolipid] + 2 Ferricytochrome b5 + 2 H2O
      R12234 1-Tetracosanoyl-2-acyl-[phosphoglycerolipid] + 2 Ferrocytochrome b5 + Oxygen + 2 H+  1-[(15Z)-Tetracos-15-enoyl]-2-acyl-[phosphoglycerolipid] + 2 Ferricytochrome b5 + 2 H2O
    1.14.19.76
      R12276 Flavanone + [Reduced NADPH---hemoprotein reductase] + Oxygen  Flavone + [Oxidized NADPH---hemoprotein reductase] + 2 H2O
      R12277 Liquiritigenin + [Reduced NADPH---hemoprotein reductase] + Oxygen  7,4'-Dihydroxyflavone + [Oxidized NADPH---hemoprotein reductase] + 2 H2O
      R12278 Naringenin + [Reduced NADPH---hemoprotein reductase] + Oxygen  Apigenin + [Oxidized NADPH---hemoprotein reductase] + 2 H2O
      R12279 Eriodictyol + [Reduced NADPH---hemoprotein reductase] + Oxygen  Luteolin + [Oxidized NADPH---hemoprotein reductase] + 2 H2O
    1.14.19.77
      R04571 1-Alkyl-2-acylglycerophosphoethanolamine + 2 Ferrocytochrome b5 + Oxygen + 2 H+  O-1-Alk-1-enyl-2-acyl-sn-glycero-3-phosphoethanolamine + 2 Ferricytochrome b5 + 2 H2O
    1.14.19.78
      R12715 Decanoyl-[acp] + 4 Reduced ferredoxin + 2 Oxygen + 4 H+  Dec-9-ynoyl-[acyl-carrier protein] + 4 Reduced ferredoxin + 4 H2O
      R12716 Decanoyl-[acp] + 2 Reduced ferredoxin + Oxygen + 2 H+  Dec-9-enoyl-[acyl-carrier protein] + 2 Oxidized ferredoxin + 2 H2O
      R12717 Dec-9-enoyl-[acyl-carrier protein] + 2 Reduced ferredoxin + Oxygen + 2 H+  Dec-9-ynoyl-[acyl-carrier protein] + 2 Oxidized ferredoxin + 2 H2O
    1.14.19.79
      R07446 22alpha-Hydroxy-campesterol + [Reduced NADPH---hemoprotein reductase] + Oxygen  (22S)-22-Hydroxycampest-4-en-3-one + [Oxidized NADPH---hemoprotein reductase] + 2 H2O
      R12965 6-Deoxoteasterone + [Reduced NADPH---hemoprotein reductase] + Oxygen  3-Dehydro-6-deoxoteasterone + [Oxidized NADPH---hemoprotein reductase] + 2 H2O
    1.14.19.80
      R13329 3,17-Didehydrostemmadenine  17-Dehydropreakuammicine + H+
      R13331 17-Dehydropreakuammicine hydrate  Akuammicine + Formate
      R13342 (19E)-Geissoschizine + Oxygen + [Reduced NADPH---hemoprotein reductase] + H+  3,17-Didehydrostemmadenine + [Oxidized NADPH---hemoprotein reductase] + 2 H2O
      R13381 (19E)-Geissoschizine + Oxygen + [Reduced NADPH---hemoprotein reductase]  Akuammicine + Formate + [Oxidized NADPH---hemoprotein reductase] + H2O
      R13382 17-Dehydropreakuammicine + H2O  17-Dehydropreakuammicine hydrate
    1.14.19.81
      R05829 (19E)-Geissoschizine + [Reduced NADPH---hemoprotein reductase] + Oxygen  Polyneuridine aldehyde + [Oxidized NADPH---hemoprotein reductase] + 2 H2O
    1.14.19.82
      R13631 L-Tryptophan + NADPH + Bromide + Oxygen + H+  5-Bromo-L-tryptophan + NADP+ + 2 H2O
    1.14.19.-
      R07861 (9Z,12Z,15Z)-Octadecatrienoic acid + Reduced acceptor + Oxygen  Stearidonic acid + Acceptor + 2 H2O
      R08440 4'-O-Methylnorbelladine + [Reduced NADPH---hemoprotein reductase] + Oxygen  N-Demethylnarwedine + [Oxidized NADPH---hemoprotein reductase] + 2 H2O
      R11106 Monodechloroaminopyrrolnitrin + FADH2 + Cl- + Oxygen + H+  Aminopyrrolnitrin + FAD + 2 H2O
      R11368 (S)-beta-Tyrosyl-[pcp] + FADH2 + Cl- + Oxygen + H+  (S)-3-Chloro-beta-tyrosyl-[pcp] + FAD + 2 H2O
      R11393 (R)-2-Aza-beta-tyrosyl-[pcp] + FADH2 + Cl- + Oxygen + H+  (R)-2-Aza-3-chloro-beta-tyrosyl-[pcp] + FAD + 2 H2O
      R12048 Stearoyl-CoA + NADPH + H+ + Oxygen  Oleoyl-CoA + NADP+ + 2 H2O
      R12205 Linoleoyl-CoA + 2 Ferrocytochrome b5 + Oxygen + 2 H+  (9Z,12Z,15Z)-Octadecatrienoyl-CoA + 2 Ferricytochrome b5 + 2 H2O
      R12355 Squalene + 2 Ferrocytochrome b5 + Oxygen + 2 H+  (S)-2,3-Epoxysqualene + 2 Ferricytochrome b5 + H2O
  1.14.20 With 2-oxoglutarate as one donor, and the other dehydrogenated
    1.14.20.1
      R05301 Penicillin N + 2-Oxoglutarate + Oxygen  Deacetoxycephalosporin C + Succinate + CO2 + H2O
    1.14.20.3
      R10415 (3S,5S)-Carbapenam-3-carboxylic acid + 2-Oxoglutarate + Oxygen  (5R)-Carbapen-2-em-3-carboxylate + Succinate + CO2 + H2O
    1.14.20.4
      R11991 (2R,3S,4S)-Leucoanthocyanidin + 2-Oxoglutarate + Oxygen  (4S)- 2,3-Dehydroflavan-3,4-diol + Succinate + CO2 + H2O
      R11992 (4S)- 2,3-Dehydroflavan-3,4-diol + H+  Anthocyanidin with a 3-hydroxy group + H2O
      R11993 (2R,3S,4S)-Leucoanthocyanidin + 2-Oxoglutarate + Oxygen + H+  Anthocyanidin with a 3-hydroxy group + Succinate + CO2 + 2 H2O
      R04276 cis-3,4-Leucopelargonidin + 2-Oxoglutarate + Oxygen  Pelargonidin + Succinate + CO2 + 2 H2O
      R05036 Cyanidin + Succinate + CO2 + 2 H2O  Leucocyanidin + 2-Oxoglutarate + Oxygen + H+
      R05037 Delphinidin + Succinate + CO2 + 2 H2O  Leucodelphinidin + 2-Oxoglutarate + Oxygen + H+
      R05723 Leucocyanidin + 2-Oxoglutarate + Oxygen  Taxifolin + Succinate + CO2 + H2O
      R06540 cis-3,4-Leucopelargonidin + 2-Oxoglutarate + Oxygen  Dihydrokaempferol + Succinate + CO2 + H2O
      R07366 Leucocyanidin + 2-Oxoglutarate + Oxygen  cis-Dihydroquercetin + Succinate + CO2 + H2O
    1.14.20.5
      R07367 Flavanone + 2-Oxoglutarate + Oxygen  Flavone + Succinate + CO2 + H2O
      R02445 Naringenin + 2-Oxoglutarate + Oxygen  Apigenin + Succinate + CO2 + H2O
      R03590 Eriodictyol + 2-Oxoglutarate + Oxygen  Luteolin + Succinate + CO2 + H2O
      R06551 Pentahydroxyflavanone + 2-Oxoglutarate + Oxygen  Tricetin + Succinate + CO2 + H2O
      R07712 Liquiritigenin + 2-Oxoglutarate + Oxygen  7,4'-Dihydroxyflavone + Succinate + CO2 + H2O
      R08081 Pinocembrin + 2-Oxoglutarate + Oxygen  Chrysin + Succinate + CO2 + H2O
    1.14.20.6
      R07368 Dihydroflavonol + 2-Oxoglutarate + Oxygen  Flavonol + Succinate + CO2 + H2O
      R02160 Taxifolin + 2-Oxoglutarate + Oxygen  Quercetin + Succinate + CO2 + H2O
      R03126 Dihydrokaempferol + 2-Oxoglutarate + Oxygen  Kaempferol + Succinate + CO2 + H2O
      R06539 Dihydromyricetin + 2-Oxoglutarate + Oxygen  Myricetin + Succinate + CO2 + H2O
      R08082 Pinobanksin + 2-Oxoglutarate + Oxygen  Galangin + Succinate + CO2 + H2O
    1.14.20.7
      R09785 L-Arginine + 2-Oxoglutarate + Oxygen  L-Glutamate 5-semialdehyde + Guanidine + Succinate + CO2
      R10081 2-Oxoglutarate + L-Arginine + Oxygen  Succinate + CO2 + 5-Hydroxy-L-arginine
      R10082 5-Hydroxy-L-arginine  Guanidine + L-Glutamate 5-semialdehyde
    1.14.20.8
      R11210 Dihydroanhydropodorhizol + 2-Oxoglutarate + Oxygen  Deoxypodophyllotoxin + Succinate + CO2 + H2O
    1.14.20.9
      R12081 (2S)-3-(4-Hydroxyphenyl)-2-isocyanopropanoate + 2-Oxoglutarate + Oxygen  (2E)-3-(4-Hydroxyphenyl)-2-isocyanoprop-2-enoate + Succinate + CO2 + H2O
    1.14.20.10
      R12076 (2S)-3-(4-Hydroxyphenyl)-2-isocyanopropanoate + 2-Oxoglutarate + Oxygen  4-[(E)-2-Isocyanoethenyl]phenol + Succinate + 2 CO2 + H2O
    1.14.20.11
      R12082 (2S)-3-(1H-Indol-3-yl)-2-isocyanopropanoate + 2-Oxoglutarate + Oxygen  3-[(Z)-2-Isocyanoethenyl]-1H-indole + Succinate + 2 CO2 + H2O
    1.14.20.12
      R12083 (2S)-3-(1H-Indol-3-yl)-2-isocyanopropanoate + 2-Oxoglutarate + Oxygen  3-[(E)-2-Isocyanoethenyl]-1H-indole + Succinate + 2 CO2 + H2O
    1.14.20.13
      R03737 (6S)-Hydroxyhyoscyamine + 2-Oxoglutarate + Oxygen  Scopolamine + Succinate + CO2 + H2O
    1.14.20.14
      R12165 Hapalindole U + 2-Oxoglutarate + Oxygen + Cl-  Hapalindole G + Succinate + CO2 + H2O
      R12166 12-epi-Fischerindole U + 2-Oxoglutarate + Oxygen + Cl-  12-epi-Fischerindole G + Succinate + CO2 + H2O
    1.14.20.15
      R12176 L-Threonyl-[L-threonyl-carrier protein] + 2-Oxoglutarate + Oxygen + Cl-  4-Chloro-L-threonyl-[L-threonyl-carrier protein] + Succinate + CO2 + H2O
    1.14.20.16
      R13443 5,20-Epoxytax-11-ene-4alpha,9alpha-diol + 2-Oxoglutarate + Oxygen  4-Hydroxy-4alpha,5beta-5,20-epoxytax-11-en-9-one + Succinate + CO2 + H2O
      R13551 5,20-Epoxy-9alpha-hydroxytaxa-11-en-4alpha-yl acetate + 2-Oxoglutarate + Oxygen  5,20-Epoxy-9-oxotaxa-11-en-4alpha-yl acetate + Succinate + CO2 + H2O
    1.14.20.-
      R10735 OA-6129 A + 2-Oxoglutarate + Oxygen  OA-6129 B2 + Succinate + CO2
      R10740 2,3-Dihydrothienamycin + 2-Oxoglutarate + Oxygen  Thienamycin + Succinate + CO2 + H2O
      R10741 Epithienamycin F + 2-Oxoglutarate + Oxygen  Epithienamycin E + Succinate + CO2 + H2O
      R10742 Epithienamycin E + 2-Oxoglutarate + Oxygen  MM 4550 + Succinate + CO2
      R12407 L-Lysine + 2-Oxoglutarate + Oxygen + Cl- + H+  4-Chloro-L-lysine + Succinate + CO2 + H2O
      R13553 8-Dehydroxythienamycin + 2-Oxoglutarate + Oxygen  Thienamycin + Succinate + CO2
  1.14.21
    1.14.21.-
      R08448 (S)-Autumnaline + NADPH + Oxygen + H+  Isoandrocymbine + NADP+ + 2 H2O
      R10368 Lolitrem E + NADPH + Oxygen + H+  Lolitrem B + NADP+ + 2 H2O
      R10381 Terpendole J + NADPH + Oxygen + H+  Terpendole C + NADP+ + 2 H2O
  1.14.99 Miscellaneous
    1.14.99.1
      R01599 Arachidonate + Reduced acceptor + 2 Oxygen  Prostaglandin H2 + Acceptor + H2O
      R00073 Prostaglandin H2 + Acceptor + H2O  Prostaglandin G2 + Reduced acceptor
      R01590 Arachidonate + 2 Oxygen  Prostaglandin G2
    1.14.99.2
      R03441 4-Hydroxy-2-quinolinecarboxylic acid + Reduced acceptor + Oxygen  7,8-Dihydro-7,8-dihydroxykynurenate + Acceptor
      R03439 4-Hydroxy-2-quinolinecarboxylic acid + Oxygen + NADH + H+  7,8-Dihydro-7,8-dihydroxykynurenate + NAD+
      R03440 4-Hydroxy-2-quinolinecarboxylic acid + Oxygen + NADPH + H+  7,8-Dihydro-7,8-dihydroxykynurenate + NADP+
    1.14.99.4
      R02212 Progesterone + Reduced acceptor + Oxygen  Testosterone acetate + Acceptor + H2O
    1.14.99.11
      R03086 Estradiol-17beta + Reduced acceptor + Oxygen  6beta-Hydroxy-17beta-estradiol + Acceptor + H2O
    1.14.99.12
      R01833 Androstenedione + Reduced acceptor + Oxygen  Testololactone + Acceptor + H2O
    1.14.99.15
      R01306 4-Methoxybenzoate + Reduced acceptor + Oxygen  4-Hydroxybenzoate + Formaldehyde + Acceptor + H2O
    1.14.99.20
      R03510 Phylloquinone + Reduced acceptor + Oxygen  Vitamin K1 epoxide + Acceptor + H2O
    1.14.99.21
      R03907 Latia luciferin + Reduced acceptor + 2 Oxygen  Oxidized Latia luciferin + hn + Formate + Acceptor + CO2 + H2O
    1.14.99.22
      R02374 Ecdysone + Reduced acceptor + Oxygen  20-Hydroxyecdysone + Acceptor + H2O
    1.14.99.23
      R01508 3-Hydroxybenzoate + Reduced acceptor + Oxygen  2,3-Dihydroxybenzoate + Acceptor + H2O
    1.14.99.24
      R04392 Pregna-4,9(11)-diene-3,20-dione + Reduced acceptor + Oxygen  9,11alpha-Epoxypregn-4-ene-3,20-dione + Acceptor + H2O
    1.14.99.26
      R03206 2-Hydroxypyridine + Reduced acceptor + Oxygen  2,5-Dihydroxypyridine + Acceptor + H2O
    1.14.99.29
      R04437 [eIF5A-precursor]-deoxyhypusine + Reduced acceptor + Oxygen  Protein N6-[(R)-4-amino-2-hydroxybutyl]-L-lysine + Acceptor + H2O
    1.14.99.34
      R05741 7-O-Methylluteone + NADPH + H+ + Oxygen  Dihydrofurano derivative + NADP+ + H2O
    1.14.99.35
      R05742 Thiophene-2-carbonyl-CoA + Reduced acceptor + Oxygen  5-Hydroxythiophene-2-carbonyl-CoA + Acceptor + H2O
    1.14.99.38
      R07218 Cholesterol + Reduced acceptor + Oxygen  25-Hydroxycholesterol + Acceptor + H2O
    1.14.99.39
      R09519 Ammonia + Reduced acceptor + Oxygen  Hydroxylamine + Acceptor + H2O
      R00148 Ammonia + Oxygen + Ubiquinol  Hydroxylamine + H2O + Ubiquinone
      R09156 Chloroethane + Oxygen + Reduced acceptor  Acetaldehyde + Hydrochloric acid + Acceptor + H2O
    1.14.99.44
      R09671 4,4'-Diapolycopene + 4 Reduced acceptor + 4 Oxygen  4,4'-Diapolycopenedial + 4 Acceptor + 6 H2O
      R09727 4,4'-Diaponeurosporene + 2 Reduced acceptor + 2 Oxygen  4,4'-Diaponeurosporen-4-al + 2 Acceptor + 3 H2O
    1.14.99.46
      R12539 FMN-N5-oxide + NADH  FMN + H2O + NAD+ + H+
      R12544 Uracil + Reduced FMN + Oxygen + NADH  Ureidoacrylate + H2O + FMN + NAD+ + H+
      R12545 Uracil + FMN-N5-peroxide  Ureidoacrylate + FMN-N5-oxide
      R12546 Thymine + Reduced FMN + Oxygen + NADH  Methylureidoacrylate + H2O + FMN + NAD+ + H+
      R12547 Thymine + FMN-N5-peroxide  Methylureidoacrylate + FMN-N5-oxide
      R12756 Reduced FMN + Oxygen  FMN-N5-peroxide
      R09936 Uracil + Reduced FMN + Oxygen  (Z)-3-Ureidoacrylate peracid + FMN
      R09937 Thymine + Reduced FMN + Oxygen  (Z)-2-Methylureidoacrylate peracid + FMN
    1.14.99.47
      R10193 (+)-Larreatricin + Oxygen + Reduced acceptor  (+)-3'-Hydroxylarreatricin + Acceptor + H2O
    1.14.99.48
      R10468 Heme + 5 Reduced acceptor + 4 Oxygen  5-Oxo-delta-bilirubin + Fe2+ + Formaldehyde + 5 Acceptor + 4 H2O
      R10510 Heme + 5 Reduced acceptor + 4 Oxygen  15-Oxo-beta-bilirubin + Fe2+ + Formaldehyde + 5 Acceptor + 4 H2O
    1.14.99.50
      R11013 Hercynine + gamma-L-Glutamyl-L-cysteine + Oxygen  gamma-L-Glutamyl-S-(hercyn-2-yl)-L-cysteine S-oxide + H2O
    1.14.99.52
      R11015 L-Histidine + L-Cysteine + Oxygen  S-(L-Histidin-5-yl)-L-cysteine S-oxide + H2O
    1.14.99.53
      R11660 Chitin(n+m) + Reduced acceptor + Oxygen  [(1->4)-N-Acetyl-beta-D-glucosaminyl]n-(1->4)-N-acetyl-2-deoxy-2-amino-D-glucono-1,5-lactone + Chitin(m) + Acceptor + H2O
    1.14.99.54
      R11745 Cellulose(n+m) + Reduced acceptor + Oxygen  [(1->4)-beta-D-Glucosyl]n-(1->4)-D-glucono-1,5-lactone + Cellulose(m) + Acceptor + H2O
    1.14.99.56
      R11747 Cellulose(n+m) + Reduced acceptor + Oxygen  4-Dehydro-beta-D-glucosyl-[(1->4)-beta-D-glucosyl]n-1 + Cellulose(m) + Acceptor + H2O
    1.14.99.57
      R11741 Heme + 3 Reduced acceptor + 3 Oxygen  Mycobilin a + Fe2+ + 3 Acceptor + 3 H2O
      R11742 Heme + 3 Reduced acceptor + 3 Oxygen  Mycobilin b + Fe2+ + 3 Acceptor + 3 H2O
    1.14.99.58
      R11816 Heme + 3 Reduced acceptor + 3 Oxygen  Biliverdin-IX-delta + CO + Fe2+ + 3 Acceptor + 3 H2O
      R11817 Heme + 3 Reduced acceptor + 3 Oxygen  Biliverdin-IX-beta + CO + Fe2+ + 3 Acceptor + 3 H2O
    1.14.99.59
      R11912 Tryptamine + Reduced acceptor + Oxygen  4-Hydroxytryptamine + Acceptor + H2O
    1.14.99.60
      R12067 5-Methoxy-2-methyl-3-(all-trans-polyprenyl)benzene-1,4-diol + Reduced acceptor + Oxygen  3-Demethylubiquinol + Acceptor + H2O
    1.14.99.61
      R12177 Cyclooctat-9-en-7-ol + Reduced acceptor + Oxygen  Cyclooctat-9-ene-5,7-diol + Acceptor + H2O
    1.14.99.62
      R12178 Cyclooctat-9-ene-5,7-diol + Reduced acceptor + Oxygen  Cyclooctatin + Acceptor + H2O
    1.14.99.63
      R05345 beta-Carotene + 2 Reduced acceptor + 2 Oxygen  Echinenone + 2 Acceptor + 3 H2O
      R07563 Echinenone + 2 Reduced acceptor + 2 Oxygen  Canthaxanthin + 2 Acceptor + 3 H2O
      R07564 beta-Cryptoxanthin + 2 Reduced acceptor + 2 Oxygen  3'-Hydroxyechinenone + 2 Acceptor + 3 H2O
      R07567 3-Hydroxyechinenone + 2 Reduced acceptor + 2 Oxygen  Phoenicoxanthin + 2 Acceptor + 3 H2O
    1.14.99.64
      R07571 Zeaxanthin + 2 Reduced acceptor + 2 Oxygen  Adonixanthin + 2 Acceptor + 3 H2O
      R07573 Adonixanthin + 2 Reduced acceptor + 2 Oxygen  Astaxanthin + 2 Acceptor + 3 H2O
      R07557 (3R,2'S)-Myxol 2'-alpha-L-fucoside + 2 Reduced acceptor + 2 Oxygen  (3S,2'S)-4-Ketomyxol 2'-alpha-L-fucoside + 2 Acceptor + 3 H2O
      R07565 beta-Cryptoxanthin + 2 Reduced acceptor + 2 Oxygen  3-Hydroxyechinenone + 2 Acceptor + 3 H2O
      R07566 3'-Hydroxyechinenone + 2 Reduced acceptor + 2 Oxygen  Phoenicoxanthin + 2 Acceptor + 3 H2O
    1.14.99.66
      R12462 Protein N6,N6-dimethyl-L-lysine + 2 Acceptor + 2 H2O  Protein lysine + 2 Formaldehyde + 2 Reduced acceptor
      R12463 Protein N6,N6-dimethyl-L-lysine + Acceptor + H2O  Protein N6-methyl-L-lysine + Formaldehyde + Reduced acceptor
      R12464 Protein N6-methyl-L-lysine + Acceptor + H2O  Protein lysine + Formaldehyde + Reduced acceptor
    1.14.99.67
      R12674 alpha-N-Dichloroacetyl-p-aminophenylserinol + Reduced acceptor + 2 Oxygen  Chloramphenicol + Acceptor + 2 H2O
    1.14.99.68
      R12675 4-Aminobenzoate + Reduced acceptor + 2 Oxygen  4-Nitrobenzoate + Acceptor + 2 H2O
    1.14.99.69
      R12676 2-Methylthio-N6-dimethylallyladenine in tRNA + Reduced acceptor + Oxygen  N6-[(2E)-4-Hydroxy-3-methylbut-2-en-1-yl]-2-(methylsulfanyl)adenine in tRNA + Acceptor + H2O
    1.14.99.-
      R00047 Oxygen + 6-Hydroxynicotinate + Reduced acceptor  2,5-Dihydroxypyridine + CO2 + Acceptor + H2O
      R01303 4-Hydroxybenzoate + Acceptor + H2O  4-Hydroxybenzaldehyde + Reduced acceptor + Oxygen
      R05492 DDT + Oxygen  cis-2,3-Dihydrodiol 1,1,1-trichloro-2,2-bis(4'-chlorophenyl)ethane
      R07510 15-cis-Phytoene  9,9'-dicis-zeta-Carotene
      R07517 1'-Hydroxy-gamma-carotene  1'-Hydroxytorulene
      R07682 1,6-Naphthalenedisulfonic acid + Oxygen  1,2-Dihydroxynaphthalene-6-sulfonate + Sulfite
      R07683 2,6-Naphthalenedisulfonic acid + Oxygen  1,2-Dihydroxynaphthalene-6-sulfonate + Sulfite
      R07698 1-Naphthalenesulfonic acid + Oxygen  Naphthalene-1,2-diol + Sulfite
      R07699 2-Naphthalenesulfonic acid + Oxygen  Naphthalene-1,2-diol + Sulfite
      R12408 4-Chloro-L-lysine + Reduced acceptor + Oxygen  2-Amino-4-chloro-4-pentenoic acid + Acceptor + Formaldehyde + Ammonia + H2O
  1.14.- Acting on paired donors, with incorporation or reduction of molecular oxygen
    1.14.-.-
      R00645 2 Ascorbate + Acceptor  2 Monodehydroascorbate + Reduced acceptor
      R04257 Resveratrol  Piceatannol
      R05265 4-Nitrocatechol + Oxygen + 3 H+  Benzene-1,2,4-triol + Nitrite + H2O
      R06401 alpha-Pinene + Reduced acceptor + Oxygen  Myrtenol + H2O + Acceptor
      R06404 alpha-Pinene + Oxygen + 2 H+ + 2 e-  Pinocarveol + H2O
      R06465 6,8a-Seco-6,8a-deoxy-5-oxoavermectin ''2a'' aglycone + NADPH + Oxygen  5-Oxoavermectin ''2a'' aglycone + NADP+ + H2O
      R06467 6,8a-Seco-6,8a-deoxy-5-oxoavermectin ''1a'' aglycone + NADPH + Oxygen  5-Oxoavermectin ''1a'' aglycone + NADP+ + H2O
      R06468 6,8a-Seco-6,8a-deoxy-5-oxoavermectin ''2b'' aglycone + NADPH + Oxygen  5-Oxoavermectin ''2b'' aglycone + NADP+ + H2O
      R06470 6,8a-Seco-6,8a-deoxy-5-oxoavermectin ''1b'' aglycone + NADPH + Oxygen  5-Oxoavermectin ''1b'' aglycone + NADP+ + H2O
      R06883 Bisphenol A + NADH + H+ + Oxygen  1,2-Bis(4-hydroxyphenyl)-2-propanol + NAD+ + H2O
      R06888 2,2-Bis(4-hydroxyphenyl)-1-propanol + NADH + H+ + Oxygen  2,3-Bis(4-hydroxyphenyl)-1,2-propanediol + NAD+ + H2O
      R07431 Cathasterone + Oxygen + Reduced acceptor  Teasterone + H2O + Acceptor
      R07444 Teasterone  3-Dehydroteasterone
      R07448 6-Deoxocathasterone + Oxygen  6-Deoxoteasterone + H2O
      R07449 6-Deoxoteasterone  3-Dehydro-6-deoxoteasterone
      R07470 Typhasterol + NADPH + H+ + Oxygen  Castasterone + NADP+ + H2O
      R07474 6-Deoxotyphasterol + NADPH + H+ + Oxygen  6-Deoxocastasterone + NADP+ + H2O
      R07530 alpha-Carotene + 2 Reduced ferredoxin + H+ + Oxygen  Zeinoxanthin + 2 Oxidized ferredoxin + H2O
      R07558 beta-Carotene + 2 Reduced ferredoxin + H+ + Oxygen  beta-Cryptoxanthin + 2 Oxidized ferredoxin + H2O
      R07559 beta-Cryptoxanthin + 2 Reduced ferredoxin + H+ + Oxygen  Zeaxanthin + 2 Oxidized ferredoxin + H2O
      R07687 Anthracene + Oxygen + 2 H+ + 2 e-  Anthracene-9,10-dihydrodiol
      R07697 Phenylboronic acid + Oxygen  Phenol + Boric acid
      R07700 Aniline + Oxygen  Catechol + Ammonia
      R07793 4-Chloroaniline + Oxygen + 2 H+  4-Chlorocatechol + Ammonia
      R08133 2,22,25-Trideoxyecdysone  2,22-Dideoxyecdysone
      R08135 2-Deoxyecdysone  Ecdysone
      R08136 14alpha-Hydroxy-5beta-cholest-7-ene-3,6-dione  2,22-Dideoxy-3-dehydroecdysone
      R08139 3-Dehydro-2-deoxyecdysone  3-Dehydroecdysone
      R08143 20-Hydroxyecdysone  20,26-Dihydroxyecdysone
      R08579 Parathion  Paraoxon
      R08653 (Z)-Phenylacetaldehyde oxime + L-Cysteine + NADPH + Oxygen + H+  S-(Phenylacetothiohydroximoyl)-L-cysteine + NADP+ + 2 H2O
      R08659 (Z)-4-Hydroxyphenylacetaldehyde oxime + Oxygen + NADPH + L-Cysteine + H+  S-(Hydroxyphenylacetothiohydroximoyl)-L-cysteine + NADP+ + 2 H2O
      R08685 Aldoxime + NADPH + Oxygen + L-Cysteine + H+  S-Alkyl-thiohydroximate + NADP+ + 2 H2O
      R09102 Bis(4-hydroxyphenyl)methane  Bis(4-hydroxyphenyl)methanol
      R09104 4,4'-Dihydroxybenzophenone  4-Hydroxyphenyl-4-hydroxybenzoate
      R09146 Trichloroethene  Chloral
      R09147 Trichloroethene  TCE epoxide
      R09161 Pyrene + Oxygen  cis-4,5-Dihydroxy-4,5-dihydropyrene
      R09167 Pyrene + Oxygen  Pyrene-4,5-oxide + H2O
      R09169 Pyrene + Oxygen  Pyrene-1,2-oxide + H2O
      R09171 1-Hydroxypyrene + Oxygen  1-Hydroxypyrene-6,7-oxide + H2O
      R09174 1-Hydroxypyrene + Oxygen  1-Hydroxypyrene-7,8-oxide + H2O
      R09178 1-Methoxypyrene + Oxygen  1-Methoxypyrene-6,7-oxide + H2O
      R09210 Benzo[a]pyrene + Oxygen  Benzo[a]pyrene-11,12-epoxide
      R09451 Hexadecanoic acid + [Reduced NADPH---hemoprotein reductase] + Oxygen  16-Hydroxypalmitate + [Oxidized NADPH---hemoprotein reductase] + H2O
      R09453 9,10-Epoxystearate + NADPH + Oxygen + H+  9,10-Epoxy-18-hydroxystearate + NADP+ + H2O
      R09454 Docosanoic acid + NADPH + Oxygen + H+  22-Hydroxydocosanoate + NADP+ + H2O
      R09460 16-Hydroxypalmitate + NADPH + Oxygen + H+  10,16-Dihydroxyhexadecanoic acid + NADP+ + H2O
      R09461 9,10-Dihydroxystearate + NADPH + Oxygen + H+  9,10,18-Trihydroxystearate + NADP+ + H2O
      R09761 Castasterone  26-Hydroxycastasterone
      R09762 Brassinolide  26-Hydroxybrassinolide
      R10682 6-Deoxocastasterone + 3 Oxygen + 3 [Reduced NADPH---hemoprotein reductase]  Brassinolide + 4 H2O + 3 [Oxidized NADPH---hemoprotein reductase]
      R10683 6-Deoxotyphasterol + 3 Oxygen + 3 [Reduced NADPH---hemoprotein reductase]  7-Oxatyphasterol + 4 H2O + 3 [Oxidized NADPH---hemoprotein reductase]
      R10684 6-Deoxoteasterone + 3 Oxygen + 3 [Reduced NADPH---hemoprotein reductase]  7-Oxateasterone + 4 H2O + 3 [Oxidized NADPH---hemoprotein reductase]
      R11363 3,4-Dihydro-2-methylene-3-oxo-2H-1,4-benzoxazine-5-carboxylate  3,4-Dihydro-7-hydroxy-2-methylene-3-oxo-2H-1,4-benzoxazine-5-carboxylate
      R11387 3,6,8-Trihydroxy-2-naphthoate + Reduced acceptor + Oxygen  3,6,7,8-Tetrahydroxy-2-naphthoate + Acceptor + H2O
      R11415 5-Iodo-2-methoxyorsellinate-[acp]  3-Hydroxy-5-iodo-2-methoxyorsellinate-[acp]
      R13031 L-Tyrosine + NADPH + Oxygen + H+  3,4-Dihydroxy-L-phenylalanine + NADP+ + H2O
      R13032 3,4-Dihydroxy-L-phenylalanine + NADPH + Oxygen + H+  2-Carboxy-2,3-dihydro-5,6-dihydroxyindole + NADP+ + 2 H2O
      R13560 Carlactone  (11R)-Carlactonoic acid
1.15 Acting on superoxide as acceptor
  1.15.1 Acting on superoxide as acceptor (only sub-subclass identified to date)
    1.15.1.1
      R00275 2 Superoxide + 2 H+  Hydrogen peroxide + Oxygen
    1.15.1.2
      R05743 Reduced rubredoxin + Superoxide + 2 H+  Oxidized rubredoxin + Hydrogen peroxide
1.16 Oxidizing metal ions
  1.16.1 With NAD+ or NADP+ as acceptor
    1.16.1.1
      R02807 Hg + NADP+ + H+  Mercury(2+) + NADPH
    1.16.1.2
      R04123 Transferrin[Fe(II)]2 + NAD+ + H+  Transferrin[Fe(III)]2 + NADH
    1.16.1.6
      R02999 Cyanide ion + Cob(I)alamin + NADP+  Cyanocobalamin + NADPH
    1.16.1.7
      R00092 NAD+ + 2 Fe2+  NADH + H+ + 2 Fe3+
    1.16.1.8
      R05182 2 S-Adenosyl-L-methionine + 2 [Methionine synthase]-cob(II)alamin + NADPH + H+  2 [Methionine synthase]-methylcob(III)alamin + 2 S-Adenosyl-L-homocysteine + NADP+
    1.16.1.9
      R09541 2 Fe2+ + NADP+ + H+  2 Fe3+ + NADPH

Name of this hierarchy: Enzymatic Reactions
KEGG BRITE hierarchy br08201
